MNXR168550: nucleotide diphosphatase

Reaction: diphosphate (MNXM11) + a 2'-deoxyribonucleoside 5'-phosphate (MNXM6057) = a 2'-deoxyribonucleoside 5'-triphosphate (MNXM96330) + H2O (WATER)
Not balanced or not checked.
EC numbers: 3.6.1.9 (nucleotide diphosphatase)

The same reaction in each source database:
- Rhea 44644: a 2'-deoxyribonucleoside 5'-triphosphate + H2O = a 2'-deoxyribonucleoside 5'-phosphate + diphosphate + H(+)
